AIS
Homo sapiens, PhosphoSitePlus disease-associated sites

Proteins with other changes (1):
- AR (androgen receptor): R407-p mutation of site; PMID 22334658
